DHPS
Type: protein
Organism: Homo sapiens
Identifier: P49366
Protein name: Deoxyhypusine synthase

Curated causal relations that act on it:
- ERK1/2 (protein family: MAPK3, MAPK1) up-regulates the activity of DHPS by phosphorylation at Ser233 (KNHIPVFsPALTDGS).
  Evidence (PMID 32989218; Homo sapiens, HEK-293 cell): The Ser-233 phosphorylation of DHPS by ERK1/2 is important for its function in cell proliferation.